Organism: Homo sapiens

Regulation collected from pathway and interaction resources:
1. CDK1 (Cyclin-dependent kinase 1) activates [this gene product] [BioGRID, CancerCellMap, Cui2007, DIP, HINT, HPRD, InnateDB, IntAct, PhosphoPoint, PhosphoSite, REACH, SPIKE, Sparser, Wang, dbPTM, iPTMnet, phosphoELM; PMID 12397081, 15582998, 16784539, 17242184, 18799590, 20228808, 20367638, 24508230, 2570636, 34224728, 11331587, 10362260, 10973963, 17283331, 1833185, 24358021, 12612082, 18408765, 19879842, 23543736, 23799914, 25852190, 25864384, 26496610, 27626412, 28005359, 30472117, 32707033, 33037310, 33961781, 34290405, 35271311, 7799941, 8070405, 8397207, 8463339, 9001210, 9515786, 11242082, 12447691, 12524548, 20117088, 22726437, 24101512, 24582498, 18347064, 19470789, 17145710]
2. CDC20 (Cell division cycle protein 20 homolog) inhibits [this gene product] [ACSN, HINT, SIGNOR, Wang; PMID 12124778, 15279786, 15917306, 17303408, 17660363, 18590585, 19652693, 7575488, 11804586, 12956947, 14701726, 17360335, 19820702, 19826003, 20080579, 20383333, 20733055, 22014574, 22193957, 23007861, 23091007, 23288039, 23791783, 24151075, 25161877, 25246557, 25306923, 25482201, 25505175, 25825779, 26387737, 26912231, 27522463, 31230944, 31455778, 32152539, 33082289, 36001690, 11285280]
3. FZR1 (Fizzy-related protein homolog) inhibits [this gene product] [BioGRID, HINT, HPRD, Lit-BM-17, Wang; PMID 32165494, 12956947, 14701726, 16365295, 16921029, 18722180, 19475398, 20080579, 20383333, 21241890, 21700221, 22014574, 22529100, 23670162, 23708605, 24163370, 25161877, 25306923, 25490258, 25825779, 27114510, 27259151, 29973362, 31350353, 32393902, 33306668, 33961781, 34942047, 35634770, 37735619, 11598127, 11562349, 25241761]
4. CDK7 (Cyclin-dependent kinase 7) acts on [this gene product] [ACSN, HINT, Wang; PMID 11900249, 12459251, 12648680, 12814430, 15703371, 16697054, 17386261, 17884153, 19667075, 19809470, 19847258, 7533895, 7799941, 11113184, 33961781]
5. CCNH (Cyclin-H) activates [this gene product] [ACSN, Wang; PMID 11900249, 12459251, 12648680, 12814430, 15703371, 16697054, 17386261, 17884153, 19667075, 19809470, 19847258, 7533895, 7799941]
6. MNAT1 (CDK-activating kinase assembly factor MAT1) activates [this gene product] [ACSN, Wang; PMID 11900249, 12459251, 12648680, 12814430, 15703371, 16697054, 17386261, 17884153, 19667075, 19809470, 19847258, 7533895, 7799941]
7. PKMYT1 (Membrane-associated tyrosine- and threonine-specific cdc2-inhibitory kinase) activates [this gene product] [ACSN, HINT, HPRD, IntAct, LMPID, Lit-BM-17, PhosphoPoint, SPIKE; PMID 10373560, 10504341, 12738781, 12814430, 9001210, 26496610, 32707033, 33961781, 35271311, 23397142, 17145710, 18319725]
8. PLK1 (Serine/threonine-protein kinase PLK1) activates [this gene product] [HPRD, HPRD-phos, PhosphoNetworks, PhosphoPoint, PhosphoSite, REACH, RLIMS-P, Reactome, SIGNOR, SPIKE, Sparser, Wang, dbPTM, iPTMnet, phosphoELM; PMID 11242082, 12447691, 25362646, 16854412, 20404109, 26729093, 26899266, 31131683, 32518522, 12524548, 19364923, 20126263]
9. ANAPC1 (Anaphase-promoting complex subunit 1) inhibits [this gene product] [ACSN, HINT, Wang; PMID 12124778, 15279786, 15917306, 16123593, 17303408, 17660363, 18590585, 19652693, 7575488, 20080579, 22193957]
10. ANAPC10 (Anaphase-promoting complex subunit 10) inhibits [this gene product] [ACSN, HINT, Wang; PMID 12124778, 15279786, 15917306, 16123593, 17303408, 17660363, 18590585, 19652693, 7575488, 20080579, 37735619]
11. ANAPC11 (Anaphase-promoting complex subunit 11) inhibits [this gene product] [ACSN, HINT, Wang; PMID 12124778, 15279786, 15917306, 16123593, 17303408, 17660363, 18590585, 19652693, 7575488, 20080579, 23708605]
12. ANAPC2 (Anaphase-promoting complex subunit 2) inhibits [this gene product] [ACSN, HINT, Wang; PMID 12124778, 15279786, 15917306, 16123593, 17303408, 17660363, 18590585, 19652693, 7575488, 20080579, 22193957]
13. ANAPC4 (Anaphase-promoting complex subunit 4) inhibits [this gene product] [ACSN, HINT, Wang; PMID 12124778, 15279786, 15917306, 16123593, 17303408, 17660363, 18590585, 19652693, 7575488, 20080579, 22193957]
14. ANAPC5 (Anaphase-promoting complex subunit 5) inhibits [this gene product] [ACSN, HINT, Wang; PMID 12124778, 15279786, 15917306, 16123593, 17303408, 17660363, 18590585, 19652693, 7575488, 20080579, 22193957]
15. CDC16 (Cell division cycle protein 16 homolog) inhibits [this gene product] [ACSN, HINT, Wang; PMID 12124778, 15279786, 15917306, 16123593, 17303408, 17660363, 18590585, 19652693, 7575488, 20080579, 22193957]
16. CDC23 (Cell division cycle protein 23 homolog) inhibits [this gene product] [ACSN, HINT, Wang; PMID 12124778, 15279786, 15917306, 16123593, 17303408, 17660363, 18590585, 19652693, 7575488, 20080579, 22193957]
17. ANAPC7 (Anaphase-promoting complex subunit 7) inhibits [this gene product] [ACSN, Wang; PMID 12124778, 15279786, 15917306, 16123593, 17303408, 17660363, 18590585, 19652693, 7575488]
18. CDC26 (Anaphase-promoting complex subunit CDC26) inhibits [this gene product] [ACSN, Wang; PMID 12124778, 15279786, 15917306, 16123593, 17303408, 17660363, 18590585, 19652693, 7575488]
19. CDC27 (Cell division cycle protein 27 homolog) inhibits [this gene product] [ACSN, Wang; PMID 12124778, 15279786, 15917306, 16123593, 17303408, 17660363, 18590585, 19652693, 7575488]
20. CDKN1A (Cyclin-dependent kinase inhibitor 1) inhibits [this gene product] [BioGRID, HINT, HPRD, IntAct, Lit-BM-17, SIGNOR, SPIKE, Wang; PMID 15251430, 16082198, 30833792, 33961781, 8662825, 25241761, 17679094, 23443559, 19158493]
21. E2F1 (Transcription factor E2F1) activates [this gene product] [ACSN, SPIKE, Wang; PMID 15279786, 15510213, 17303408, 17660363, 18590585, 7575488, 18319725]
22. FOXM1 (Forkhead box protein M1) activates [this gene product] [InnateDB, SPIKE, Wang; PMID 15024056, 10567581, 11391529, 11572993, 11682060, 15689977, 15817462]
23. CDC25C (M-phase inducer phosphatase 3) activates [this gene product] [HPRD, SIGNOR, SPIKE, Wang; PMID 10864927, 1836978, 8402895, 25949173, 18319725, 8348613]
24. APC+CDC20 complex inhibits [this gene product] [SPIKE; PMID 15733663, 16123593, 16647857, 18319725]
25. PTCH1 (Protein patched homolog 1) activates [this gene product] [BioGRID, CancerCellMap, HINT, HPRD, SIGNOR, SPIKE, Wang; PMID 15592520, 11331587, 19502428, 9926943]
26. CDC25A (M-phase inducer phosphatase 1) activates [this gene product] [BioGRID, DIP, HPRD, Lit-BM-17, SIGNOR, Wang; PMID 1836978, 23397142, 16682204]
27. WEE1 (Wee1-like protein kinase) activates or inhibits [this gene product] [HINT, SPIKE, Wang; PMID 19858290, 33961781, 1384126]
28. E2F2 (Transcription factor E2F2) activates [this gene product] [ACSN, SPIKE; PMID 15510213, 18319725]
29. E2F3 (Transcription factor E2F3) activates [this gene product] [ACSN, SPIKE; PMID 15510213, 18319725]
30. E2F8 (Transcription factor E2F8) inhibits [this gene product] [ACSN, SPIKE; PMID 16179649, 18319725]
31. PIN1 (Peptidyl-prolyl cis-trans isomerase NIMA-interacting 1) inhibits [this gene product] [HPRD, SPIKE, Wang; PMID 9499405, 16713569]
32. RB1 (Retinoblastoma-associated protein) activates [this gene product] [Cui2007, HINT, Wang; PMID 9315635, 9885575]
33. SP1 (Transcription factor Sp1) inhibits [this gene product] [SPIKE, Wang; PMID 15710382, 15737644]
34. AGER (Advanced glycation end product-specific receptor) acts on [this gene product] [HPRD, PhosphoPoint; PMID 10421840]
35. ANAPC13 (Anaphase-promoting complex subunit 13) inhibits [this gene product] [ACSN, Wang; PMID 16123593]
36. ANAPC1+ANAPC10+ANAPC11+ANAPC13+ANAPC2+ANAPC4+ANAPC5+ANAPC7+CDC16+CDC23+CDC26+CDC27 complex inhibits [this gene product] [SIGNOR; PMID 21596315]
37. CCNH+CDK7+MNAT1 complex activates [this gene product] [SPIKE; PMID 18319725]
38. E2F4 (Transcription factor E2F4) inhibits [this gene product] [ACSN, SPIKE; PMID 15510213]
39. ELAVL1 (ELAV-like protein 1) activates [this gene product] [SPIKE; PMID 18519672]
40. GADD45B (Growth arrest and DNA damage-inducible protein GADD45 beta) inhibits [this gene product] [HPRD, Wang; PMID 12124778]
41. GADD45G (Growth arrest and DNA damage-inducible protein GADD45 gamma) inhibits [this gene product] [HPRD, Wang; PMID 12124778]
42. ING1 (Inhibitor of growth protein 1) inhibits [this gene product] [SPIKE; PMID 15526165]
43. MOK (MAPK/MAK/MRK overlapping kinase) acts on [this gene product] [HPRD, PhosphoPoint; PMID 10421840]
44. MYBL2 (Myb-related protein B) activates [this gene product] [SPIKE; PMID 15510213]
45. MYT1 (Myelin transcription factor 1) activates (majority of sources) or inhibits [this gene product] [Cui2007, SPIKE, Wang; PMID 10373560]
46. NFYA+NFYB+NFYC complex activates (majority of sources) or inhibits [this gene product] [SPIKE; PMID 19364923]
47. PBK (Lymphokine-activated killer T-cell-originated protein kinase) activates [this gene product] [HPRD, PhosphoPoint, Wang; PMID 15541388]
48. RFPL4A (Ret finger protein-like 4A) inhibits [this gene product] [SIGNOR; PMID 12525704]
49. TGFBR2 (TGF-beta receptor type-2) acts on [this gene product] [HPRD, PhosphoPoint; PMID 9926943]
50. TLX1 (T-cell leukemia homeobox protein 1) acts on [this gene product] [SPIKE; PMID 16407851]
51. TP73 (Tumor protein p73) inhibits [this gene product] [SPIKE, Wang; PMID 15737644]
52. Signalling regulators without a cited paper, each inhibits [this gene product]: APC, FBXO43, GADD45A, TP53 [Wang]
53. Signalling regulators without a cited paper, each activates [this gene product]: CCNG1, CDC25B, FOXO3, MAPK14, MAX, MYB, MYC, NMI, RASGRF1, SMURF1, STAT5A, STAT5B, TFDP1, TRIM25, YWHAH [Wang]; GNA11 [Cui2007, Wang]
54. Signalling regulators without a cited paper, each acts on [this gene product]: MAPK1, PLK3 [HPRD, PhosphoSite, iPTMnet, phosphoELM]; MAPK10, MAPK15, MAPK3, MAPK4, MAPK6, MAPK7, MAPK8, MAPK9, NLK [HPRD, PhosphoSite, phosphoELM]
55. TP53 (Cellular tumor antigen p53) represses transcription of [this gene product] [ExTRI, GEREDB, RegNetwork, TRED, TRRUST, DoRothEA confidence A; PMID 10051609, 11071927, 11162602, 11313928, 11522645, 11892838, 12379461, 12874009, 14627709, 15710382, 15737644, 17942917, 19470724, 20395210]
56. FOXM1 (Forkhead box protein M1) induces transcription of [this gene product] [ARACNe-GTEx, ExTRI, NTNU.Curated, TFe, TRRUST, DoRothEA confidence A; PMID 11572993, 11682060, 15671063, 19097132, 19276163, 23812424]
57. NFKB1 complex induces transcription of [this gene product] [ExTRI, TRRUST; PMID 11861406, 15517870, 17452529, 17604336, 19610058]
58. NFKB1+NFKB2 complex induces transcription of [this gene product] [ExTRI, TRRUST; PMID 11861406, 15517870, 17452529, 17604336, 19610058]
59. NFKB1+REL complex induces transcription of [this gene product] [ExTRI, TRRUST; PMID 11861406, 15517870, 17452529, 17604336, 19610058]
60. NFKB1+RELA complex induces transcription of [this gene product] [ExTRI, TRRUST; PMID 11861406, 15517870, 17452529, 17604336, 19610058]
61. NFKB1+RELB complex induces transcription of [this gene product] [ExTRI, TRRUST; PMID 11861406, 15517870, 17452529, 17604336, 19610058]
62. NFKB2 complex induces transcription of [this gene product] [ExTRI, TRRUST; PMID 11861406, 15517870, 17452529, 17604336, 19610058]
63. NFKB2+REL complex induces transcription of [this gene product] [ExTRI, TRRUST; PMID 11861406, 15517870, 17452529, 17604336, 19610058]
64. NFKB2+RELA complex induces transcription of [this gene product] [ExTRI, TRRUST; PMID 11861406, 15517870, 17452529, 17604336, 19610058]
65. NFKB2+RELB complex induces transcription of [this gene product] [ExTRI, TRRUST; PMID 11861406, 15517870, 17452529, 17604336, 19610058]
66. REL complex induces transcription of [this gene product] [ExTRI, TRRUST; PMID 11861406, 15517870, 17452529, 17604336, 19610058]
67. RELA complex induces transcription of [this gene product] [ExTRI, TRRUST; PMID 11861406, 15517870, 17452529, 17604336, 19610058]
68. RELA+RELB complex induces transcription of [this gene product] [ExTRI, TRRUST; PMID 11861406, 15517870, 17452529, 17604336, 19610058]
69. RELB complex induces transcription of [this gene product] [ExTRI, TRRUST; PMID 11861406, 15517870, 17452529, 17604336, 19610058]
70. REL+RELA complex induces transcription of [this gene product] [ExTRI, TRRUST; PMID 11861406, 15517870, 17452529, 17604336, 19610058]
71. REL+RELB complex induces transcription of [this gene product] [ExTRI, TRRUST; PMID 11861406, 15517870, 17452529, 17604336, 19610058]
72. MYC (Myc proto-oncogene protein) induces transcription of [this gene product] [DoRothEA-A, GEREDB, HTRI, HTRIdb, IntAct, RegNetwork, TFactS, TRED, TRRUST, DoRothEA confidence A; PMID 11522645, 11983916, 12747840, 19470724]
73. E2F1 (Transcription factor E2F1) induces transcription of [this gene product] [ARACNe-GTEx, ExTRI, GEREDB, NTNU.Curated, TRRUST, DoRothEA confidence D; PMID 11133765, 11577016, 22508987]
74. E2F4 (Transcription factor E2F4) induces transcription of [this gene product] [DoRothEA-A, ExTRI, HTRIdb, NTNU.Curated, PAZAR, TRRUST, DoRothEA confidence A; PMID 15855772, 17531812, 22508987]
75. E2F3 (Transcription factor E2F3) induces transcription of [this gene product] [ExTRI, JASPAR, NTNU.Curated, TRRUST, DoRothEA confidence C; PMID 15855772, 17098936]
76. NFKB1 (Nuclear factor NF-kappa-B p105 subunit) induces transcription of [this gene product] [TRRUST, DoRothEA confidence D; PMID 11861406, 19610058]
77. RELA (Transcription factor p65) induces transcription of [this gene product] [TRRUST, DoRothEA confidence D; PMID 11861406, 19610058]
78. USF1 (Upstream stimulatory factor 1) induces transcription of [this gene product] [ExTRI, GEREDB, RegNetwork, TRED, TRRUST, DoRothEA confidence A; PMID 10548544, 7739559]
79. YBX1 (Y-box-binding protein 1) represses transcription of [this gene product] [ExTRI, TRRUST, DoRothEA confidence D; PMID 12695516, 20596676]
80. AR (Androgen receptor) represses transcription of [this gene product] [ExTRI, NTNU.Curated; PMID 22508987]
81. BRCA1 (Breast cancer type 1 susceptibility protein) induces transcription of [this gene product] [TRRUST; PMID 12647291]
82. ERG (Transcriptional regulator ERG) induces transcription of [this gene product] [ExTRI, NTNU.Curated; PMID 22140532]
83. ESR1 (Estrogen receptor) regulates transcription of [this gene product] [HTRIdb; PMID 18414489]
84. ESR2 (Estrogen receptor beta) induces transcription of [this gene product] [ExTRI, NTNU.Curated; PMID 21120602]
85. FOXO1 (Forkhead box protein O1) represses transcription of [this gene product] [KEGG, TFactS, DoRothEA confidence A; PMID 17609436]
86. HLX (H2.0-like homeobox protein) induces transcription of [this gene product] [SIGNOR; PMID 20008130]
87. IRF1 (Interferon regulatory factor 1) represses transcription of [this gene product] [TRRUST, DoRothEA confidence D; PMID 22200613]
88. IRF4 (Interferon regulatory factor 4) represses transcription of [this gene product] [ExTRI, NTNU.Curated; PMID 12360402]
89. KLF4 (Krueppel-like factor 4) represses transcription of [this gene product] [ExTRI, GEREDB, NTNU.Curated, TRRUST, DoRothEA confidence D; PMID 14627709]
90. KLF5 (Krueppel-like factor 5) induces transcription of [this gene product] [TRRUST, DoRothEA confidence D; PMID 21951574]
91. MXI1 (Max-interacting protein 1) represses transcription of [this gene product] [ExTRI, GOA, SIGNOR; PMID 11875718]
92. MYB (Transcriptional activator Myb) induces transcription of [this gene product] [ExTRI, HTRI, HTRIdb, NTNU.Curated, DoRothEA confidence D; PMID 17242210]
93. MYOD1 (Myoblast determination protein 1) represses transcription of [this gene product] [ExTRI, NTNU.Curated; PMID 9013546]
94. NKX2-1 (Homeobox protein Nkx-2.1) induces transcription of [this gene product] [Pavlidis2021; PMID 22242187]
95. OLIG2 (Oligodendrocyte transcription factor 2) induces transcription of [this gene product] [Pavlidis2021; PMID 27165742]
96. PTTG1 (Securin) induces transcription of [this gene product] [TRRUST; PMID 22475756]
97. RBCK1 (RanBP-type and C3HC4-type zinc finger-containing protein 1) induces transcription of [this gene product] [GOA; PMID 20103625]
98. RPRD1B (Regulation of nuclear pre-mRNA domain-containing protein 1B) induces transcription of [this gene product] [SIGNOR; PMID 30518842]
99. STOX1 (Storkhead-box protein 1) induces transcription of [this gene product] [GOA; PMID 22253775]
100. TBP (TATA-box-binding protein) induces transcription of [this gene product] [ExTRI, TRRUST, DoRothEA confidence D; PMID 17098936]
101. TFAP2A (Transcription factor AP-2-alpha) induces transcription of [this gene product] [RegNetwork, TRED, TRRUST, DoRothEA confidence A; PMID 7739559]
102. ZFP42 (Zinc finger protein 42 homolog) induces transcription of [this gene product] [ExTRI, NTNU.Curated; PMID 23939908]
103. ZNF331 (Zinc finger protein 331) represses transcription of [this gene product] [ExTRI, NTNU.Curated; PMID 20395210]
104. Transcription factors without a cited paper, each regulates transcription of [this gene product]: CEBPA [PAZAR, RegNetwork, TRED, DoRothEA confidence A]; NFYB [ENCODE-proximal, IntAct, ReMap, DoRothEA confidence B]
105. hsa-miR-125b targets the mRNA of [this gene product] [miRTarBase; PMID 33859745]
106. hsa-miR-132 targets the mRNA of [this gene product] [miRTarBase; PMID 21329664]
107. hsa-miR-183* targets the mRNA of [this gene product] [miRTarBase; PMID 31605132]
108. hsa-miR-212-3p targets the mRNA of [this gene product] [miRTarBase; PMID 21329664]
109. hsa-miR-449 targets the mRNA of [this gene product] [miRTarBase; PMID 36545680]
110. hsa-miR-548b-3p targets the mRNA of [this gene product] [miRTarBase, ncRDeathDB; PMID 24832599]
111. hsa-miR-548b-5p targets the mRNA of [this gene product] [ncRDeathDB; PMID 24832599]
112. Phosphorylation at Ser126 by CDK1 [HPRD, PhosphoSite, REACH, dbPTM, phosphoELM; PMID 18347064, 12447691, 12524548]; PLK1 [HPRD, KEA, PhosphoSite, Reactome, SIGNOR, phosphoELM; PMID 11242082, 12447691]; MAPK1 [HPRD, PhosphoSite, phosphoELM]; MAPK3 [HPRD, PhosphoSite, phosphoELM]; MAPK6 [HPRD, PhosphoSite, phosphoELM]; MAPK4 [HPRD, PhosphoSite, phosphoELM]; MAPK7 [HPRD, PhosphoSite, phosphoELM]; MAPK15 [HPRD, PhosphoSite, phosphoELM]; MAPK8 [HPRD, PhosphoSite, phosphoELM]; MAPK9 [HPRD, PhosphoSite, phosphoELM]; MAPK10 [HPRD, PhosphoSite, phosphoELM]; NLK [HPRD, PhosphoSite, phosphoELM]
113. Phosphorylation at Ser128 by PLK1 [HPRD, KEA, PhosphoSite, Reactome, SIGNOR, phosphoELM; PMID 11242082, 12447691]; CDK1 [HPRD, PhosphoSite, phosphoELM]; MAPK1 [HPRD, PhosphoSite, phosphoELM]; MAPK3 [HPRD, PhosphoSite, phosphoELM]; MAPK6 [HPRD, PhosphoSite, phosphoELM]; MAPK4 [HPRD, PhosphoSite, phosphoELM]; MAPK7 [HPRD, PhosphoSite, phosphoELM]; MAPK15 [HPRD, PhosphoSite, phosphoELM]; MAPK8 [HPRD, PhosphoSite, phosphoELM]; MAPK9 [HPRD, PhosphoSite, phosphoELM]; MAPK10 [HPRD, PhosphoSite, phosphoELM]; NLK [HPRD, PhosphoSite, phosphoELM]
114. Phosphorylation at Ser133 by PLK1 [HPRD, KEA, PhosphoSite, REACH, Reactome, SIGNOR, Sparser, dbPTM, phosphoELM; PMID 11242082, 16854412, 20404109, 26729093, 26899266, 31131683, 32518522, 12447691, 12524548]; PLK3 [HPRD, PhosphoSite, phosphoELM]
115. Phosphorylation at Ser147 by PLK1 [HPRD, KEA, PhosphoNetworks, PhosphoSite, REACH, RLIMS-P, Reactome, SIGNOR, Sparser, phosphoELM; PMID 11242082, 16854412, 20404109, 32518522]
116. Binding partners, no direction known: BRCA1 [HINT, HPRD, SPIKE; PMID 23246971, 9244350, 11278247, 16713569]; CCNB1IP1 [HPRD, Lit-BM-17, SPIKE; PMID 12612082]; CDK2 [BioGRID, HINT, Wang; PMID 10995390, 17495531, 25852190, 26496610, 33961781, 35271311, 7799941, 8397207]; CDK5 [HINT, IntAct, Wang; PMID 25852190, 32707033, 33961781, 35271311]; CDKN1B [HINT, HPRD, IntAct, SPIKE; PMID 26496610, 31822694, 33961781, 34591612, 8756624, 17145710]; RALBP1 [HPRD, Lit-BM-17; PMID 12775724]; TSC1 [HPRD, InnateDB; PMID 11444800]

Intercellular roles and location: intracellular
NetPath pathways: Fibroblast growth factor-1 (FGF1); Hedgehog

Target: CCNB1
Identifier: P14635
Protein name: G2/mitotic-specific cyclin-B1